SDAD1 (SDA1 domain containing 1)
Signalling relations curated in SPIKE. Organism: Homo sapiens.

- Interacts with: TGIF1 (Y2H) [PMID 17145710]